Organism: Homo sapiens

Regulation collected from pathway and interaction resources:
- Binding partners, no direction known: FATE1 [HuRI, IntAct; PMID 25416956, 32296183]

Intercellular roles and location: intracellular, ion channel, peripheral, plasma membrane, receptor, transmembrane, transporter

Target: KCNS2
Identifier: Q9ULS6
Protein name: Delayed-rectifier potassium channel regulatory subunit KCNS2